Organism: Homo sapiens
Category: Metabolic

Summary
Metabolites of Template3MB4 are predicted with biotransformer.

Proteins
Cytochrome P450 3A4 (CYP3A4, P08684)

Compounds and other labels in the diagram
Liver; Midodrine; Sildenafil; Trospium

References
PMID 35536252

Pathway: Template3MB4 Predicted Metabolism Pathway (PW176419)